PCB 180 (part 2 of 17)
Mus musculus, Comparative Toxicogenomics Database, MeSH C410127

- [2,4,4'-trichlorobiphenyl co-treated with 2,5,2',5'-tetrachlorobiphenyl co-treated with 2,4,5,2',5'-pentachlorobiphenyl co-treated with 2,2',3',4,4',5-hexachlorobiphenyl co-treated with 2,4,5,2',4',5'-hexachlorobiphenyl co-treated with PCB 180] results in decreased expression of ASPH mRNA (PMID 25510870)
- [2,4,4'-trichlorobiphenyl co-treated with 2,5,2',5'-tetrachlorobiphenyl co-treated with 2,4,5,2',5'-pentachlorobiphenyl co-treated with 2,2',3',4,4',5-hexachlorobiphenyl co-treated with 2,4,5,2',4',5'-hexachlorobiphenyl co-treated with PCB 180] results in increased expression of ASPM mRNA (PMID 25510870)
- [2,4,4'-trichlorobiphenyl co-treated with 2,5,2',5'-tetrachlorobiphenyl co-treated with 2,4,5,2',5'-pentachlorobiphenyl co-treated with 2,2',3',4,4',5-hexachlorobiphenyl co-treated with 2,4,5,2',4',5'-hexachlorobiphenyl co-treated with PCB 180] results in increased expression of ASXL3 mRNA (PMID 25510870)
- [2,4,4'-trichlorobiphenyl co-treated with 2,5,2',5'-tetrachlorobiphenyl co-treated with 2,4,5,2',5'-pentachlorobiphenyl co-treated with 2,2',3',4,4',5-hexachlorobiphenyl co-treated with 2,4,5,2',4',5'-hexachlorobiphenyl co-treated with PCB 180] results in increased expression of ATAD2B mRNA (PMID 25510870)
- [2,4,4'-trichlorobiphenyl co-treated with 2,5,2',5'-tetrachlorobiphenyl co-treated with 2,4,5,2',5'-pentachlorobiphenyl co-treated with 2,2',3',4,4',5-hexachlorobiphenyl co-treated with 2,4,5,2',4',5'-hexachlorobiphenyl co-treated with PCB 180] results in increased expression of ATAD5 mRNA (PMID 25510870)
- [2,4,4'-trichlorobiphenyl co-treated with 2,5,2',5'-tetrachlorobiphenyl co-treated with 2,4,5,2',5'-pentachlorobiphenyl co-treated with 2,2',3',4,4',5-hexachlorobiphenyl co-treated with 2,4,5,2',4',5'-hexachlorobiphenyl co-treated with PCB 180] results in increased expression of ATM mRNA (PMID 25510870)
- [2,4,4'-trichlorobiphenyl co-treated with 2,5,2',5'-tetrachlorobiphenyl co-treated with 2,4,5,2',5'-pentachlorobiphenyl co-treated with 2,2',3',4,4',5-hexachlorobiphenyl co-treated with 2,4,5,2',4',5'-hexachlorobiphenyl co-treated with PCB 180] results in increased expression of ATM protein (PMID 25510870)
- [2,4,4'-trichlorobiphenyl co-treated with 2,5,2',5'-tetrachlorobiphenyl co-treated with 2,4,5,2',5'-pentachlorobiphenyl co-treated with 2,2',3',4,4',5-hexachlorobiphenyl co-treated with 2,4,5,2',4',5'-hexachlorobiphenyl co-treated with PCB 180] results in increased expression of ATOH1 mRNA (PMID 25510870)
- [2,4,4'-trichlorobiphenyl co-treated with 2,5,2',5'-tetrachlorobiphenyl co-treated with 2,4,5,2',5'-pentachlorobiphenyl co-treated with 2,2',3',4,4',5-hexachlorobiphenyl co-treated with 2,4,5,2',4',5'-hexachlorobiphenyl co-treated with PCB 180] results in decreased expression of ATP2B2 mRNA (PMID 25510870)
- [2,4,4'-trichlorobiphenyl co-treated with 2,5,2',5'-tetrachlorobiphenyl co-treated with 2,4,5,2',5'-pentachlorobiphenyl co-treated with 2,2',3',4,4',5-hexachlorobiphenyl co-treated with 2,4,5,2',4',5'-hexachlorobiphenyl co-treated with PCB 180] results in decreased expression of ATP2B3 mRNA (PMID 25510870)
- [2,4,4'-trichlorobiphenyl co-treated with 2,5,2',5'-tetrachlorobiphenyl co-treated with 2,4,5,2',5'-pentachlorobiphenyl co-treated with 2,2',3',4,4',5-hexachlorobiphenyl co-treated with 2,4,5,2',4',5'-hexachlorobiphenyl co-treated with PCB 180] results in decreased expression of ATP2B4 mRNA (PMID 25510870)
- [2,4,4'-trichlorobiphenyl co-treated with 2,5,2',5'-tetrachlorobiphenyl co-treated with 2,4,5,2',5'-pentachlorobiphenyl co-treated with 2,2',3',4,4',5-hexachlorobiphenyl co-treated with 2,4,5,2',4',5'-hexachlorobiphenyl co-treated with PCB 180] results in decreased expression of ATP5F1E mRNA (PMID 25510870)
- [2,4,4'-trichlorobiphenyl co-treated with 2,5,2',5'-tetrachlorobiphenyl co-treated with 2,4,5,2',5'-pentachlorobiphenyl co-treated with 2,2',3',4,4',5-hexachlorobiphenyl co-treated with 2,4,5,2',4',5'-hexachlorobiphenyl co-treated with PCB 180] results in decreased expression of ATP5MC1 mRNA (PMID 25510870)
- [2,4,4'-trichlorobiphenyl co-treated with 2,5,2',5'-tetrachlorobiphenyl co-treated with 2,4,5,2',5'-pentachlorobiphenyl co-treated with 2,2',3',4,4',5-hexachlorobiphenyl co-treated with 2,4,5,2',4',5'-hexachlorobiphenyl co-treated with PCB 180] results in decreased expression of ATP5MF mRNA (PMID 25510870)
- [2,4,4'-trichlorobiphenyl co-treated with 2,5,2',5'-tetrachlorobiphenyl co-treated with 2,4,5,2',5'-pentachlorobiphenyl co-treated with 2,2',3',4,4',5-hexachlorobiphenyl co-treated with 2,4,5,2',4',5'-hexachlorobiphenyl co-treated with PCB 180] results in decreased expression of ATP5MG mRNA (PMID 25510870)
- [2,4,4'-trichlorobiphenyl co-treated with 2,5,2',5'-tetrachlorobiphenyl co-treated with 2,4,5,2',5'-pentachlorobiphenyl co-treated with 2,2',3',4,4',5-hexachlorobiphenyl co-treated with 2,4,5,2',4',5'-hexachlorobiphenyl co-treated with PCB 180] results in decreased expression of ATP5MK mRNA (PMID 25510870)
- [2,4,4'-trichlorobiphenyl co-treated with 2,5,2',5'-tetrachlorobiphenyl co-treated with 2,4,5,2',5'-pentachlorobiphenyl co-treated with 2,2',3',4,4',5-hexachlorobiphenyl co-treated with 2,4,5,2',4',5'-hexachlorobiphenyl co-treated with PCB 180] results in decreased expression of ATP6AP1L mRNA (PMID 25510870)
- [2,4,4'-trichlorobiphenyl co-treated with 2,5,2',5'-tetrachlorobiphenyl co-treated with 2,4,5,2',5'-pentachlorobiphenyl co-treated with 2,2',3',4,4',5-hexachlorobiphenyl co-treated with 2,4,5,2',4',5'-hexachlorobiphenyl co-treated with PCB 180] results in decreased expression of ATP6V1G3 mRNA (PMID 25510870)
- [2,4,4'-trichlorobiphenyl co-treated with 2,5,2',5'-tetrachlorobiphenyl co-treated with 2,4,5,2',5'-pentachlorobiphenyl co-treated with 2,2',3',4,4',5-hexachlorobiphenyl co-treated with 2,4,5,2',4',5'-hexachlorobiphenyl co-treated with PCB 180] results in increased expression of ATR mRNA (PMID 25510870)
- [2,4,4'-trichlorobiphenyl co-treated with 2,5,2',5'-tetrachlorobiphenyl co-treated with 2,4,5,2',5'-pentachlorobiphenyl co-treated with 2,2',3',4,4',5-hexachlorobiphenyl co-treated with 2,4,5,2',4',5'-hexachlorobiphenyl co-treated with PCB 180] results in increased expression of ATXN7L2 mRNA (PMID 25510870)
- [2,4,4'-trichlorobiphenyl co-treated with 2,5,2',5'-tetrachlorobiphenyl co-treated with 2,4,5,2',5'-pentachlorobiphenyl co-treated with 2,2',3',4,4',5-hexachlorobiphenyl co-treated with 2,4,5,2',4',5'-hexachlorobiphenyl co-treated with PCB 180] results in decreased expression of AUH mRNA (PMID 25510870)
- [2,4,4'-trichlorobiphenyl co-treated with 2,5,2',5'-tetrachlorobiphenyl co-treated with 2,4,5,2',5'-pentachlorobiphenyl co-treated with 2,2',3',4,4',5-hexachlorobiphenyl co-treated with 2,4,5,2',4',5'-hexachlorobiphenyl co-treated with PCB 180] results in increased expression of AURKA mRNA (PMID 25510870)
- [2,4,4'-trichlorobiphenyl co-treated with 2,5,2',5'-tetrachlorobiphenyl co-treated with 2,4,5,2',5'-pentachlorobiphenyl co-treated with 2,2',3',4,4',5-hexachlorobiphenyl co-treated with 2,4,5,2',4',5'-hexachlorobiphenyl co-treated with PCB 180] results in increased expression of AURKB mRNA (PMID 25510870)
- [2,4,4'-trichlorobiphenyl co-treated with 2,5,2',5'-tetrachlorobiphenyl co-treated with 2,4,5,2',5'-pentachlorobiphenyl co-treated with 2,2',3',4,4',5-hexachlorobiphenyl co-treated with 2,4,5,2',4',5'-hexachlorobiphenyl co-treated with PCB 180] results in decreased expression of AVPI1 mRNA (PMID 25510870)
- [2,4,4'-trichlorobiphenyl co-treated with 2,5,2',5'-tetrachlorobiphenyl co-treated with 2,4,5,2',5'-pentachlorobiphenyl co-treated with 2,2',3',4,4',5-hexachlorobiphenyl co-treated with 2,4,5,2',4',5'-hexachlorobiphenyl co-treated with PCB 180] results in decreased expression of AZGP1 mRNA (PMID 25510870)
- [2,4,4'-trichlorobiphenyl co-treated with 2,5,2',5'-tetrachlorobiphenyl co-treated with 2,4,5,2',5'-pentachlorobiphenyl co-treated with 2,2',3',4,4',5-hexachlorobiphenyl co-treated with 2,4,5,2',4',5'-hexachlorobiphenyl co-treated with PCB 180] results in decreased expression of B3GAT1 mRNA (PMID 25510870)
- [2,4,4'-trichlorobiphenyl co-treated with 2,5,2',5'-tetrachlorobiphenyl co-treated with 2,4,5,2',5'-pentachlorobiphenyl co-treated with 2,2',3',4,4',5-hexachlorobiphenyl co-treated with 2,4,5,2',4',5'-hexachlorobiphenyl co-treated with PCB 180] results in decreased expression of B3GAT2 mRNA (PMID 25510870)
- [2,4,4'-trichlorobiphenyl co-treated with 2,5,2',5'-tetrachlorobiphenyl co-treated with 2,4,5,2',5'-pentachlorobiphenyl co-treated with 2,2',3',4,4',5-hexachlorobiphenyl co-treated with 2,4,5,2',4',5'-hexachlorobiphenyl co-treated with PCB 180] results in increased expression of B4GALNT4 mRNA (PMID 25510870)
- [2,4,4'-trichlorobiphenyl co-treated with 2,5,2',5'-tetrachlorobiphenyl co-treated with 2,4,5,2',5'-pentachlorobiphenyl co-treated with 2,2',3',4,4',5-hexachlorobiphenyl co-treated with 2,4,5,2',4',5'-hexachlorobiphenyl co-treated with PCB 180] results in increased expression of BABAM2 mRNA (PMID 25510870)
- [2,4,4'-trichlorobiphenyl co-treated with 2,5,2',5'-tetrachlorobiphenyl co-treated with 2,4,5,2',5'-pentachlorobiphenyl co-treated with 2,2',3',4,4',5-hexachlorobiphenyl co-treated with 2,4,5,2',4',5'-hexachlorobiphenyl co-treated with PCB 180] results in increased expression of BARD1 mRNA (PMID 25510870)
- [2,4,4'-trichlorobiphenyl co-treated with 2,5,2',5'-tetrachlorobiphenyl co-treated with 2,4,5,2',5'-pentachlorobiphenyl co-treated with 2,2',3',4,4',5-hexachlorobiphenyl co-treated with 2,4,5,2',4',5'-hexachlorobiphenyl co-treated with PCB 180] results in increased expression of BARHL1 mRNA (PMID 25510870)
- [2,4,4'-trichlorobiphenyl co-treated with 2,5,2',5'-tetrachlorobiphenyl co-treated with 2,4,5,2',5'-pentachlorobiphenyl co-treated with 2,2',3',4,4',5-hexachlorobiphenyl co-treated with 2,4,5,2',4',5'-hexachlorobiphenyl co-treated with PCB 180] results in decreased expression of BARX2 mRNA (PMID 25510870)
- [2,4,4'-trichlorobiphenyl co-treated with 2,5,2',5'-tetrachlorobiphenyl co-treated with 2,4,5,2',5'-pentachlorobiphenyl co-treated with 2,2',3',4,4',5-hexachlorobiphenyl co-treated with 2,4,5,2',4',5'-hexachlorobiphenyl co-treated with PCB 180] results in increased expression of BAZ1A mRNA (PMID 25510870)
- [2,4,4'-trichlorobiphenyl co-treated with 2,5,2',5'-tetrachlorobiphenyl co-treated with 2,4,5,2',5'-pentachlorobiphenyl co-treated with 2,2',3',4,4',5-hexachlorobiphenyl co-treated with 2,4,5,2',4',5'-hexachlorobiphenyl co-treated with PCB 180] results in increased expression of BAZ2B mRNA (PMID 25510870)
- [2,4,4'-trichlorobiphenyl co-treated with 2,5,2',5'-tetrachlorobiphenyl co-treated with 2,4,5,2',5'-pentachlorobiphenyl co-treated with 2,2',3',4,4',5-hexachlorobiphenyl co-treated with 2,4,5,2',4',5'-hexachlorobiphenyl co-treated with PCB 180] results in increased expression of BBX mRNA (PMID 25510870)
- [2,4,5,2',5'-pentachlorobiphenyl co-treated with 2,4,5,2',4',5'-hexachlorobiphenyl co-treated with PCB 180] results in decreased expression of BCL2 protein (PMID 21291966)
- [2,4,4'-trichlorobiphenyl co-treated with 2,5,2',5'-tetrachlorobiphenyl co-treated with 2,4,5,2',5'-pentachlorobiphenyl co-treated with 2,2',3',4,4',5-hexachlorobiphenyl co-treated with 2,4,5,2',4',5'-hexachlorobiphenyl co-treated with PCB 180] results in decreased expression of BCL2L14 mRNA (PMID 25510870)
- [2,4,4'-trichlorobiphenyl co-treated with 2,5,2',5'-tetrachlorobiphenyl co-treated with 2,4,5,2',5'-pentachlorobiphenyl co-treated with 2,2',3',4,4',5-hexachlorobiphenyl co-treated with 2,4,5,2',4',5'-hexachlorobiphenyl co-treated with PCB 180] results in decreased expression of BEND4 mRNA (PMID 25510870)
- [2,4,4'-trichlorobiphenyl co-treated with 2,5,2',5'-tetrachlorobiphenyl co-treated with 2,4,5,2',5'-pentachlorobiphenyl co-treated with 2,2',3',4,4',5-hexachlorobiphenyl co-treated with 2,4,5,2',4',5'-hexachlorobiphenyl co-treated with PCB 180] results in increased expression of BEND7 mRNA (PMID 25510870)
- [2,4,4'-trichlorobiphenyl co-treated with 2,5,2',5'-tetrachlorobiphenyl co-treated with 2,4,5,2',5'-pentachlorobiphenyl co-treated with 2,2',3',4,4',5-hexachlorobiphenyl co-treated with 2,4,5,2',4',5'-hexachlorobiphenyl co-treated with PCB 180] results in increased expression of BIRC3 mRNA (PMID 25510870)
- [2,4,4'-trichlorobiphenyl co-treated with 2,5,2',5'-tetrachlorobiphenyl co-treated with 2,4,5,2',5'-pentachlorobiphenyl co-treated with 2,2',3',4,4',5-hexachlorobiphenyl co-treated with 2,4,5,2',4',5'-hexachlorobiphenyl co-treated with PCB 180] results in increased expression of BIRC5 mRNA (PMID 25510870)
- [2,4,4'-trichlorobiphenyl co-treated with 2,5,2',5'-tetrachlorobiphenyl co-treated with 2,4,5,2',5'-pentachlorobiphenyl co-treated with 2,2',3',4,4',5-hexachlorobiphenyl co-treated with 2,4,5,2',4',5'-hexachlorobiphenyl co-treated with PCB 180] results in decreased expression of BLTP3A mRNA (PMID 25510870)
- [2,4,4'-trichlorobiphenyl co-treated with 2,5,2',5'-tetrachlorobiphenyl co-treated with 2,4,5,2',5'-pentachlorobiphenyl co-treated with 2,2',3',4,4',5-hexachlorobiphenyl co-treated with 2,4,5,2',4',5'-hexachlorobiphenyl co-treated with PCB 180] results in decreased expression of BMAL2 mRNA (PMID 25510870)
- [2,4,4'-trichlorobiphenyl co-treated with 2,5,2',5'-tetrachlorobiphenyl co-treated with 2,4,5,2',5'-pentachlorobiphenyl co-treated with 2,2',3',4,4',5-hexachlorobiphenyl co-treated with 2,4,5,2',4',5'-hexachlorobiphenyl co-treated with PCB 180] results in increased expression of BNIP2 mRNA (PMID 25510870)
- [2,4,4'-trichlorobiphenyl co-treated with 2,5,2',5'-tetrachlorobiphenyl co-treated with 2,4,5,2',5'-pentachlorobiphenyl co-treated with 2,2',3',4,4',5-hexachlorobiphenyl co-treated with 2,4,5,2',4',5'-hexachlorobiphenyl co-treated with PCB 180] results in increased expression of BORA mRNA (PMID 25510870)
- [2,4,4'-trichlorobiphenyl co-treated with 2,5,2',5'-tetrachlorobiphenyl co-treated with 2,4,5,2',5'-pentachlorobiphenyl co-treated with 2,2',3',4,4',5-hexachlorobiphenyl co-treated with 2,4,5,2',4',5'-hexachlorobiphenyl co-treated with PCB 180] results in decreased expression of BPIFB6 mRNA (PMID 25510870)
- [2,4,4'-trichlorobiphenyl co-treated with 2,5,2',5'-tetrachlorobiphenyl co-treated with 2,4,5,2',5'-pentachlorobiphenyl co-treated with 2,2',3',4,4',5-hexachlorobiphenyl co-treated with 2,4,5,2',4',5'-hexachlorobiphenyl co-treated with PCB 180] results in increased expression of BRCA2 mRNA (PMID 25510870)
- [2,4,4'-trichlorobiphenyl co-treated with 2,5,2',5'-tetrachlorobiphenyl co-treated with 2,4,5,2',5'-pentachlorobiphenyl co-treated with 2,2',3',4,4',5-hexachlorobiphenyl co-treated with 2,4,5,2',4',5'-hexachlorobiphenyl co-treated with PCB 180] results in increased expression of BRCA2 protein (PMID 25510870)
- [2,4,4'-trichlorobiphenyl co-treated with 2,5,2',5'-tetrachlorobiphenyl co-treated with 2,4,5,2',5'-pentachlorobiphenyl co-treated with 2,2',3',4,4',5-hexachlorobiphenyl co-treated with 2,4,5,2',4',5'-hexachlorobiphenyl co-treated with PCB 180] results in increased expression of BRD8 mRNA (PMID 25510870)
- [2,4,4'-trichlorobiphenyl co-treated with 2,5,2',5'-tetrachlorobiphenyl co-treated with 2,4,5,2',5'-pentachlorobiphenyl co-treated with 2,2',3',4,4',5-hexachlorobiphenyl co-treated with 2,4,5,2',4',5'-hexachlorobiphenyl co-treated with PCB 180] results in decreased expression of BRICD5 mRNA (PMID 25510870)
- [2,4,4'-trichlorobiphenyl co-treated with 2,5,2',5'-tetrachlorobiphenyl co-treated with 2,4,5,2',5'-pentachlorobiphenyl co-treated with 2,2',3',4,4',5-hexachlorobiphenyl co-treated with 2,4,5,2',4',5'-hexachlorobiphenyl co-treated with PCB 180] results in decreased expression of BRINP3 mRNA (PMID 25510870)
- [2,4,4'-trichlorobiphenyl co-treated with 2,5,2',5'-tetrachlorobiphenyl co-treated with 2,4,5,2',5'-pentachlorobiphenyl co-treated with 2,2',3',4,4',5-hexachlorobiphenyl co-treated with 2,4,5,2',4',5'-hexachlorobiphenyl co-treated with PCB 180] results in increased expression of BRIP1 mRNA (PMID 25510870)
- [2,4,4'-trichlorobiphenyl co-treated with 2,5,2',5'-tetrachlorobiphenyl co-treated with 2,4,5,2',5'-pentachlorobiphenyl co-treated with 2,2',3',4,4',5-hexachlorobiphenyl co-treated with 2,4,5,2',4',5'-hexachlorobiphenyl co-treated with PCB 180] results in decreased expression of BRWD3 mRNA (PMID 25510870)
- [2,4,4'-trichlorobiphenyl co-treated with 2,5,2',5'-tetrachlorobiphenyl co-treated with 2,4,5,2',5'-pentachlorobiphenyl co-treated with 2,2',3',4,4',5-hexachlorobiphenyl co-treated with 2,4,5,2',4',5'-hexachlorobiphenyl co-treated with PCB 180] results in increased expression of BTG1 mRNA (PMID 25510870)
- [2,4,4'-trichlorobiphenyl co-treated with 2,5,2',5'-tetrachlorobiphenyl co-treated with 2,4,5,2',5'-pentachlorobiphenyl co-treated with 2,2',3',4,4',5-hexachlorobiphenyl co-treated with 2,4,5,2',4',5'-hexachlorobiphenyl co-treated with PCB 180] results in decreased expression of BTNL5-PS mRNA (PMID 25510870)
- [2,4,4'-trichlorobiphenyl co-treated with 2,5,2',5'-tetrachlorobiphenyl co-treated with 2,4,5,2',5'-pentachlorobiphenyl co-treated with 2,2',3',4,4',5-hexachlorobiphenyl co-treated with 2,4,5,2',4',5'-hexachlorobiphenyl co-treated with PCB 180] results in increased expression of BUB1 mRNA (PMID 25510870)
- [2,4,4'-trichlorobiphenyl co-treated with 2,5,2',5'-tetrachlorobiphenyl co-treated with 2,4,5,2',5'-pentachlorobiphenyl co-treated with 2,2',3',4,4',5-hexachlorobiphenyl co-treated with 2,4,5,2',4',5'-hexachlorobiphenyl co-treated with PCB 180] results in increased expression of BUB1B mRNA (PMID 25510870)
- [2,4,4'-trichlorobiphenyl co-treated with 2,5,2',5'-tetrachlorobiphenyl co-treated with 2,4,5,2',5'-pentachlorobiphenyl co-treated with 2,2',3',4,4',5-hexachlorobiphenyl co-treated with 2,4,5,2',4',5'-hexachlorobiphenyl co-treated with PCB 180] results in decreased expression of C1QTNF4 mRNA (PMID 25510870)
- [2,4,4'-trichlorobiphenyl co-treated with 2,5,2',5'-tetrachlorobiphenyl co-treated with 2,4,5,2',5'-pentachlorobiphenyl co-treated with 2,2',3',4,4',5-hexachlorobiphenyl co-treated with 2,4,5,2',4',5'-hexachlorobiphenyl co-treated with PCB 180] results in decreased expression of C7 mRNA (PMID 25510870)
- [2,4,4'-trichlorobiphenyl co-treated with 2,5,2',5'-tetrachlorobiphenyl co-treated with 2,4,5,2',5'-pentachlorobiphenyl co-treated with 2,2',3',4,4',5-hexachlorobiphenyl co-treated with 2,4,5,2',4',5'-hexachlorobiphenyl co-treated with PCB 180] results in decreased expression of C8B mRNA (PMID 25510870)
- [2,4,4'-trichlorobiphenyl co-treated with 2,5,2',5'-tetrachlorobiphenyl co-treated with 2,4,5,2',5'-pentachlorobiphenyl co-treated with 2,2',3',4,4',5-hexachlorobiphenyl co-treated with 2,4,5,2',4',5'-hexachlorobiphenyl co-treated with PCB 180] results in increased expression of CACNA1F mRNA (PMID 25510870)
- [2,4,4'-trichlorobiphenyl co-treated with 2,5,2',5'-tetrachlorobiphenyl co-treated with 2,4,5,2',5'-pentachlorobiphenyl co-treated with 2,2',3',4,4',5-hexachlorobiphenyl co-treated with 2,4,5,2',4',5'-hexachlorobiphenyl co-treated with PCB 180] results in decreased expression of CACNG7 mRNA (PMID 25510870)
- [2,4,4'-trichlorobiphenyl co-treated with 2,5,2',5'-tetrachlorobiphenyl co-treated with 2,4,5,2',5'-pentachlorobiphenyl co-treated with 2,2',3',4,4',5-hexachlorobiphenyl co-treated with 2,4,5,2',4',5'-hexachlorobiphenyl co-treated with PCB 180] results in decreased expression of CALB1 mRNA (PMID 25510870)
- [2,4,4'-trichlorobiphenyl co-treated with 2,5,2',5'-tetrachlorobiphenyl co-treated with 2,4,5,2',5'-pentachlorobiphenyl co-treated with 2,2',3',4,4',5-hexachlorobiphenyl co-treated with 2,4,5,2',4',5'-hexachlorobiphenyl co-treated with PCB 180] results in decreased expression of CALB2 mRNA (PMID 25510870)
- [2,4,4'-trichlorobiphenyl co-treated with 2,5,2',5'-tetrachlorobiphenyl co-treated with 2,4,5,2',5'-pentachlorobiphenyl co-treated with 2,2',3',4,4',5-hexachlorobiphenyl co-treated with 2,4,5,2',4',5'-hexachlorobiphenyl co-treated with PCB 180] results in decreased expression of CALM3 mRNA (PMID 25510870)
- [2,4,4'-trichlorobiphenyl co-treated with 2,5,2',5'-tetrachlorobiphenyl co-treated with 2,4,5,2',5'-pentachlorobiphenyl co-treated with 2,2',3',4,4',5-hexachlorobiphenyl co-treated with 2,4,5,2',4',5'-hexachlorobiphenyl co-treated with PCB 180] results in decreased expression of CALY mRNA (PMID 25510870)
- [2,4,4'-trichlorobiphenyl co-treated with 2,5,2',5'-tetrachlorobiphenyl co-treated with 2,4,5,2',5'-pentachlorobiphenyl co-treated with 2,2',3',4,4',5-hexachlorobiphenyl co-treated with 2,4,5,2',4',5'-hexachlorobiphenyl co-treated with PCB 180] results in decreased expression of CAMK2A mRNA (PMID 25510870)
- [2,4,4'-trichlorobiphenyl co-treated with 2,5,2',5'-tetrachlorobiphenyl co-treated with 2,4,5,2',5'-pentachlorobiphenyl co-treated with 2,2',3',4,4',5-hexachlorobiphenyl co-treated with 2,4,5,2',4',5'-hexachlorobiphenyl co-treated with PCB 180] results in decreased expression of CAMK2B mRNA (PMID 25510870)
- [2,4,4'-trichlorobiphenyl co-treated with 2,5,2',5'-tetrachlorobiphenyl co-treated with 2,4,5,2',5'-pentachlorobiphenyl co-treated with 2,2',3',4,4',5-hexachlorobiphenyl co-treated with 2,4,5,2',4',5'-hexachlorobiphenyl co-treated with PCB 180] results in decreased expression of CAMK2N1 mRNA (PMID 25510870)
- [2,4,4'-trichlorobiphenyl co-treated with 2,5,2',5'-tetrachlorobiphenyl co-treated with 2,4,5,2',5'-pentachlorobiphenyl co-treated with 2,2',3',4,4',5-hexachlorobiphenyl co-treated with 2,4,5,2',4',5'-hexachlorobiphenyl co-treated with PCB 180] results in decreased expression of CAMK4 mRNA (PMID 25510870)
- [2,4,4'-trichlorobiphenyl co-treated with 2,5,2',5'-tetrachlorobiphenyl co-treated with 2,4,5,2',5'-pentachlorobiphenyl co-treated with 2,2',3',4,4',5-hexachlorobiphenyl co-treated with 2,4,5,2',4',5'-hexachlorobiphenyl co-treated with PCB 180] results in decreased expression of CAMKK2 mRNA (PMID 25510870)
- [2,4,4'-trichlorobiphenyl co-treated with 2,5,2',5'-tetrachlorobiphenyl co-treated with 2,4,5,2',5'-pentachlorobiphenyl co-treated with 2,2',3',4,4',5-hexachlorobiphenyl co-treated with 2,4,5,2',4',5'-hexachlorobiphenyl co-treated with PCB 180] results in decreased expression of CAP2 mRNA (PMID 25510870)
- [2,4,4'-trichlorobiphenyl co-treated with 2,5,2',5'-tetrachlorobiphenyl co-treated with 2,4,5,2',5'-pentachlorobiphenyl co-treated with 2,2',3',4,4',5-hexachlorobiphenyl co-treated with 2,4,5,2',4',5'-hexachlorobiphenyl co-treated with PCB 180] results in increased expression of CAPZA1 mRNA (PMID 25510870)
- [2,4,4'-trichlorobiphenyl co-treated with 2,5,2',5'-tetrachlorobiphenyl co-treated with 2,4,5,2',5'-pentachlorobiphenyl co-treated with 2,2',3',4,4',5-hexachlorobiphenyl co-treated with 2,4,5,2',4',5'-hexachlorobiphenyl co-treated with PCB 180] results in decreased expression of CAR12 mRNA (PMID 25510870)
- [2,4,4'-trichlorobiphenyl co-treated with 2,5,2',5'-tetrachlorobiphenyl co-treated with 2,4,5,2',5'-pentachlorobiphenyl co-treated with 2,2',3',4,4',5-hexachlorobiphenyl co-treated with 2,4,5,2',4',5'-hexachlorobiphenyl co-treated with PCB 180] results in decreased expression of CAR7 mRNA (PMID 25510870)
- [2,4,4'-trichlorobiphenyl co-treated with 2,5,2',5'-tetrachlorobiphenyl co-treated with 2,4,5,2',5'-pentachlorobiphenyl co-treated with 2,2',3',4,4',5-hexachlorobiphenyl co-treated with 2,4,5,2',4',5'-hexachlorobiphenyl co-treated with PCB 180] results in decreased expression of CAR8 mRNA (PMID 25510870)
- [2,4,4'-trichlorobiphenyl co-treated with 2,5,2',5'-tetrachlorobiphenyl co-treated with 2,4,5,2',5'-pentachlorobiphenyl co-treated with 2,2',3',4,4',5-hexachlorobiphenyl co-treated with 2,4,5,2',4',5'-hexachlorobiphenyl co-treated with PCB 180] results in decreased expression of CARTPT mRNA (PMID 25510870)
- [2,4,5,2',5'-pentachlorobiphenyl co-treated with 2,4,5,2',4',5'-hexachlorobiphenyl co-treated with PCB 180] results in increased expression of CASP3 protein (PMID 21291966)
- [2,4,4'-trichlorobiphenyl co-treated with 2,5,2',5'-tetrachlorobiphenyl co-treated with 2,4,5,2',5'-pentachlorobiphenyl co-treated with 2,2',3',4,4',5-hexachlorobiphenyl co-treated with 2,4,5,2',4',5'-hexachlorobiphenyl co-treated with PCB 180] results in decreased expression of CASZ1 mRNA (PMID 25510870)
- [2,4,4'-trichlorobiphenyl co-treated with 2,5,2',5'-tetrachlorobiphenyl co-treated with 2,4,5,2',5'-pentachlorobiphenyl co-treated with 2,2',3',4,4',5-hexachlorobiphenyl co-treated with 2,4,5,2',4',5'-hexachlorobiphenyl co-treated with PCB 180] results in decreased expression of CATSPERD mRNA (PMID 25510870)
- [2,4,4'-trichlorobiphenyl co-treated with 2,5,2',5'-tetrachlorobiphenyl co-treated with 2,4,5,2',5'-pentachlorobiphenyl co-treated with 2,2',3',4,4',5-hexachlorobiphenyl co-treated with 2,4,5,2',4',5'-hexachlorobiphenyl co-treated with PCB 180] results in increased expression of CATSPERG1 mRNA (PMID 25510870)
- [2,4,4'-trichlorobiphenyl co-treated with 2,5,2',5'-tetrachlorobiphenyl co-treated with 2,4,5,2',5'-pentachlorobiphenyl co-treated with 2,2',3',4,4',5-hexachlorobiphenyl co-treated with 2,4,5,2',4',5'-hexachlorobiphenyl co-treated with PCB 180] results in decreased expression of CBLN4 mRNA (PMID 25510870)
- [2,4,4'-trichlorobiphenyl co-treated with 2,5,2',5'-tetrachlorobiphenyl co-treated with 2,4,5,2',5'-pentachlorobiphenyl co-treated with 2,2',3',4,4',5-hexachlorobiphenyl co-treated with 2,4,5,2',4',5'-hexachlorobiphenyl co-treated with PCB 180] results in increased expression of CBX2 mRNA (PMID 25510870)
- [2,4,4'-trichlorobiphenyl co-treated with 2,5,2',5'-tetrachlorobiphenyl co-treated with 2,4,5,2',5'-pentachlorobiphenyl co-treated with 2,2',3',4,4',5-hexachlorobiphenyl co-treated with 2,4,5,2',4',5'-hexachlorobiphenyl co-treated with PCB 180] results in decreased expression of CBX7 mRNA (PMID 25510870)
- [2,4,4'-trichlorobiphenyl co-treated with 2,5,2',5'-tetrachlorobiphenyl co-treated with 2,4,5,2',5'-pentachlorobiphenyl co-treated with 2,2',3',4,4',5-hexachlorobiphenyl co-treated with 2,4,5,2',4',5'-hexachlorobiphenyl co-treated with PCB 180] results in increased expression of CCDC116 mRNA (PMID 25510870)
- [2,4,4'-trichlorobiphenyl co-treated with 2,5,2',5'-tetrachlorobiphenyl co-treated with 2,4,5,2',5'-pentachlorobiphenyl co-treated with 2,2',3',4,4',5-hexachlorobiphenyl co-treated with 2,4,5,2',4',5'-hexachlorobiphenyl co-treated with PCB 180] results in decreased expression of CCDC148 mRNA (PMID 25510870)
- [2,4,4'-trichlorobiphenyl co-treated with 2,5,2',5'-tetrachlorobiphenyl co-treated with 2,4,5,2',5'-pentachlorobiphenyl co-treated with 2,2',3',4,4',5-hexachlorobiphenyl co-treated with 2,4,5,2',4',5'-hexachlorobiphenyl co-treated with PCB 180] results in decreased expression of CCDC175 mRNA (PMID 25510870)
- [2,4,4'-trichlorobiphenyl co-treated with 2,5,2',5'-tetrachlorobiphenyl co-treated with 2,4,5,2',5'-pentachlorobiphenyl co-treated with 2,2',3',4,4',5-hexachlorobiphenyl co-treated with 2,4,5,2',4',5'-hexachlorobiphenyl co-treated with PCB 180] results in decreased expression of CCDC60 mRNA (PMID 25510870)
- [2,4,4'-trichlorobiphenyl co-treated with 2,5,2',5'-tetrachlorobiphenyl co-treated with 2,4,5,2',5'-pentachlorobiphenyl co-treated with 2,2',3',4,4',5-hexachlorobiphenyl co-treated with 2,4,5,2',4',5'-hexachlorobiphenyl co-treated with PCB 180] results in decreased expression of CCDC70 mRNA (PMID 25510870)
- [2,4,4'-trichlorobiphenyl co-treated with 2,5,2',5'-tetrachlorobiphenyl co-treated with 2,4,5,2',5'-pentachlorobiphenyl co-treated with 2,2',3',4,4',5-hexachlorobiphenyl co-treated with 2,4,5,2',4',5'-hexachlorobiphenyl co-treated with PCB 180] results in decreased expression of CCDC74A mRNA (PMID 25510870)
- [2,4,4'-trichlorobiphenyl co-treated with 2,5,2',5'-tetrachlorobiphenyl co-treated with 2,4,5,2',5'-pentachlorobiphenyl co-treated with 2,2',3',4,4',5-hexachlorobiphenyl co-treated with 2,4,5,2',4',5'-hexachlorobiphenyl co-treated with PCB 180] results in increased expression of CCDC8 mRNA (PMID 25510870)
- [2,4,4'-trichlorobiphenyl co-treated with 2,5,2',5'-tetrachlorobiphenyl co-treated with 2,4,5,2',5'-pentachlorobiphenyl co-treated with 2,2',3',4,4',5-hexachlorobiphenyl co-treated with 2,4,5,2',4',5'-hexachlorobiphenyl co-treated with PCB 180] results in decreased expression of CCDC83 mRNA (PMID 25510870)
- [2,4,4'-trichlorobiphenyl co-treated with 2,5,2',5'-tetrachlorobiphenyl co-treated with 2,4,5,2',5'-pentachlorobiphenyl co-treated with 2,2',3',4,4',5-hexachlorobiphenyl co-treated with 2,4,5,2',4',5'-hexachlorobiphenyl co-treated with PCB 180] results in decreased expression of CCDC85B mRNA (PMID 25510870)
- [2,4,4'-trichlorobiphenyl co-treated with 2,5,2',5'-tetrachlorobiphenyl co-treated with 2,4,5,2',5'-pentachlorobiphenyl co-treated with 2,2',3',4,4',5-hexachlorobiphenyl co-treated with 2,4,5,2',4',5'-hexachlorobiphenyl co-treated with PCB 180] results in decreased expression of CCDC85C mRNA (PMID 25510870)
- [2,4,4'-trichlorobiphenyl co-treated with 2,5,2',5'-tetrachlorobiphenyl co-treated with 2,4,5,2',5'-pentachlorobiphenyl co-treated with 2,2',3',4,4',5-hexachlorobiphenyl co-treated with 2,4,5,2',4',5'-hexachlorobiphenyl co-treated with PCB 180] results in decreased expression of CCK mRNA (PMID 25510870)
- [2,4,4'-trichlorobiphenyl co-treated with 2,5,2',5'-tetrachlorobiphenyl co-treated with 2,4,5,2',5'-pentachlorobiphenyl co-treated with 2,2',3',4,4',5-hexachlorobiphenyl co-treated with 2,4,5,2',4',5'-hexachlorobiphenyl co-treated with PCB 180] results in increased expression of CCL1 mRNA (PMID 25510870)
- [2,4,4'-trichlorobiphenyl co-treated with 2,5,2',5'-tetrachlorobiphenyl co-treated with 2,4,5,2',5'-pentachlorobiphenyl co-treated with 2,2',3',4,4',5-hexachlorobiphenyl co-treated with 2,4,5,2',4',5'-hexachlorobiphenyl co-treated with PCB 180] results in increased expression of CCL2 mRNA (PMID 25510870)
